RAAS balance between AngII/AT1-R and ACE2/Ang(1-7)/Ang(1-7)R axes
Molecular Insights Into SARS COV-2 Interaction With Cardiovascular Disease: Role of RAAS and MAPK Signaling. Zena Wehbe, et al. Front Pharmacol. 2020;11:836. PMC7283382, Figure 1

The RAAS balance between AngII/AT1-R and ACE2/Ang(1-7)/Ang(1-7)R axes. The former is enhanced in CVD conditions triggering various intracellular pathways via MAPK signaling, which ultimately leads to cardiac and vascular remodeling, endothelial dysfunction, and atherosclerosis. ACE2, on the other hand, decreases inflammation by countering the effect of the ACE/AngII/AT1-R axis. ACE2/Ang(1-7)/Ang(1-7)R signaling pathway not only ameliorates cellular proliferation, hypertrophy, oxidative stress, and vascular fibrosis but also reduces the activation of the downstream MAPK cascades. AT1-R activation triggers p38 MPAK-dependent ACE2 excision and shedding leading to a reduced cell surface expression. As demonstrated in other coronaviruses, SARS-CoV-2 replication might be enhanced as a result of increased MAPK activity downstream of AngII in CVD patients.

Candidate Homo sapiens genes, from OCR of the figure and alias matching: ACE, ACE2, MAPK14, MAPK3, MAPK8, MAPK11, MAPK13, MAPK12, MAPK1, MAPK9, MAPK10, MAK
